Ortholog: MFS transporter, SP family, general alpha glucoside:H+ symporter
KEGG ortholog K08141
Symbol: MAL

Genes in model organisms:
Saccharomyces cerevisiae (budding yeast): MAL31, MPH2, MAL11, MPH3
